Left side:
- 4-methyl-3-oxohexanoyl-[ACP]: GENERIC:9942; reactive part O-(S-4-methyl-3-oxohexanoylpantetheine-4'-phosphoryl)-L-serine residue (CHEBI:78823)
- NADPH [NADPH(4−)]: CHEBI:57783; formula C21H26N7O17P3, charge -4; SMILES NC(=O)C1=CN([C@@H]2O[C@H](COP(=O)([O-])OP(=O)([O-])OC[C@H]3O[C@@H](n4cnc5c(N)ncnc54)[C@H](OP(=O)([O-])[O-])[C@@H]3O)[C@@H](O)[C@H]2O)C=CC1
- H(+) [hydron]: CHEBI:15378; formula H, charge 1; SMILES [H+]
Right side:
- (3R)-hydroxy-4-methylhexanoyl-[ACP]: GENERIC:14096; reactive part O-(S-3R-hydroxy-4-methylhexanoylpantetheine-4'-phosphoryl)-L-serine residue (CHEBI:78985)
- NADP(+) [NADP(3−)]: CHEBI:58349; formula C21H25N7O17P3, charge -3; SMILES NC(=O)c1ccc[n+]([C@@H]2O[C@H](COP(=O)([O-])OP(=O)([O-])OC[C@H]3O[C@@H](n4cnc5c(N)ncnc54)[C@H](OP(=O)([O-])[O-])[C@@H]3O)[C@@H](O)[C@H]2O)c1
Reaction SMILES (left to right): *N[C@@H](COP(=O)([O-])OCC(C)(C)[C@@H](O)C(=O)NCCC(=O)NCCSC(=O)CC(=O)C(C)CC)C(*)=O.NC(=O)C1=CN([C@@H]2O[C@H](COP(=O)([O-])OP(=O)([O-])OC[C@H]3O[C@@H](N4C=NC5=C4N=CN=C5N)[C@H](OP(=O)([O-])[O-])[C@@H]3O)[C@@H](O)[C@H]2O)C=CC1.[H+]>>*N[C@@H](COP(=O)([O-])OCC(C)(C)[C@@H](O)C(=O)NCCC(=O)NCCSC(=O)C[C@H](O)C(C)CC)C(*)=O.NC(=O)C1=CC=C[N+]([C@@H]2O[C@H](COP(=O)([O-])OP(=O)([O-])OC[C@H]3O[C@@H](N4C=NC5=C4N=CN=C5N)[C@H](OP(=O)([O-])[O-])[C@@H]3O)[C@@H](O)[C@H]2O)=C1
Status: approved, chemically balanced.

Enzymes curated in Swiss-Prot (1 proteins, 1 organisms):
- Escherichia coli (strain K12): fabG, 3-oxoacyl-[acyl-carrier-protein] reductase FabG (P0AEK2; physiological direction left-to-right; experimental; PMID:10629181)

Literature: PMID:10629181

These participants make up RHEA:55120: 4-methyl-3-oxohexanoyl-[ACP] + NADPH + H(+) = (3R)-hydroxy-4-methylhexanoyl-[ACP] + NADP(+)
